Dhtkd1 (MGI:MGI:2445096)
Organism: Mus musculus
Type: Gene Ontology causal activity model

Annotated activities:
- Dhtkd1 acts causally upstream of or within hematopoietic progenitor cell differentiation [genetic interaction: PMID 24029230]